EC 2.7.2.4: aspartate kinase (BRENDA) (part 2 of 6)
Reaction: ATP + L-aspartate = ADP + 4-phospho-L-aspartate
Subunits in Thermus thermophilus: heterodimer (1 * 17000 + 1 * 43000, SDS-PAGE) [Kobashi 1999]; dimer (alpha2, 2 * 43900, gel filtration, calculated from nucleotide sequence) [Kato 2004]; tetramer (alpha2, beta2, 2 * 42700 + 2 * 18000, gel filtration, ultracentrifugation, calculated from nucleotide sequence) [Kato 2004]; tetramer (alpha2, beta2, 2 * 43200 + 2 * 18000, gel filtration, ultracentrifugation, calculated from nucleotide sequence) [Kato 2004]; homodimer (aspartate kinase beta in complex with L-threonine, X-ray crystallography) [Yoshida 2009]; monomer or dimer (aspartate kinase beta is present in equilibrium between a monomer and dimer, ultracentrifugation) [Yoshida 2009]
Molecular weight in Thermus thermophilus: 17000 Da (1 * 17000 + 1 * 43000, SDS-PAGE) [Kobashi 1999]; 43000 Da (1 * 17000 + 1 * 43000, SDS-PAGE) [Kobashi 1999]; 18000 Da (beta subunit, calculated from nucleotide sequence) [Kato 2004]; 42700 Da (alpha subunit, calculated from nucleotide sequence) [Kato 2004]; 43200 Da (alpha subunit, calculated from nucleotide sequence) [Kato 2004]; 43900 Da (alpha subunit, calculated from nucleotide sequence) [Kato 2004]; 60700 Da (alphabeta, calculated from nucleotide sequence) [Kato 2004]; 61200 Da (alphabeta, calculated from nucleotide sequence) [Kato 2004]; 64200 Da (alpha2, gel filtration) [Kato 2004]; 87800 Da (alpha2, calculated from nucleotide sequence) [Kato 2004]; 90300 Da (alpha2, beta2, gel filtration) [Kato 2004]; 121400 Da (alpha2, beta2, calculated from nucleotide sequence) [Kato 2004]; 122400 Da (alpha2, beta2, calculated from nucleotide sequence) [Kato 2004]; 17720 Da (full-length beta subunit (Met1ΒAla161) with a His6-tag extension at the C-terminal end, calculated) [Yoshida 2007a]; 17720 Da (beta subunit (Met1-Ala161), calculated from nucleotide sequence) [Yoshida 2007a]; 17700 Da (aspartate kinase beta, calculated from amino acid sequence) [Yoshida 2009]; 21700 Da (aspartate kinase beta, gel filtration) [Yoshida 2009]
pH optimum in Thermus thermophilus: 7-8 [Saiki 1977]
pH range in Thermus thermophilus: 5.5-10 [Saiki 1977]
Temperature optimum in Thermus thermophilus: 75 °C [Saiki 1977]
Temperature range in Thermus thermophilus: 40-80 °C [Saiki 1977]
pH stability in Thermus thermophilus: 5.5-10 (stable at slight alkali to acidic pH range, most stable at about pH 7.0, unstable at high alkali pH range, losing 90% of its original activity after 30 min at 70°C at pH 10.0) [Saiki 1977]
Thermal stability in Thermus thermophilus: 70-85 °C (very heat stable, not inactivated after 30 min at 70°C, 30% of the original activity is lost after 30 min at 80°C, rapid inactivation above 85°C) [Saiki 1977]; 70 °C (AK retains the full activity after 1 h of heat treatment) [Kato 2004]; 70 °C (loss of activity with a half-life of 45.7 s) [Kato 2004]; 70 °C (no loss of activity even after 1 h of heat treatment) [Kato 2004]; 91.7 °C (the melting temperature in the absence of any additive is at 91.7°C) [Yoshida 2009]
Storage in Thermus thermophilus: 4°C, purified enzyme stable for at least 2 weeks in gel filtration buffer [Kobashi 1999]
Crystal structure in Thermus thermophilus: by hanging-drop vapour-diffusion method, regulatory subunit in the presence of the inhibitor threonine, to 2.15 A resolution, crystal belongs to the cubic space group P4332 or P4132, with unit-cell parameters a = b = c = 141.8 A [Yoshida 2007a]; by the hanging-drop vapour-diffusion method using Crystal Screen kits, the regulatory subunit (the beta subunit of Thermus thermophilus AK) is crystallized in the presence of the inhibitor threonine. Diffraction data are collected to 2.15 A at a synchrotron source. The crystal belongs to the cubic space group P4332 or P4132, with unit-cell parameters a = b = c = 141.8 A. [Yoshida 2007a]; enzyme free or in complex with L-threonine, hanging drop vapor diffusion method, using 0.1 M sodium acetate (pH 5.0) and 1.2-2.0 M NaCl [Yoshida 2009]
Cloning in Thermus thermophilus: 2 subunits, alpha and beta, encoded by an inframe overlapping gene, askAB genes cloned and expressed in Escherichia coli GT3 [Kobashi 1999]; expression in Escherichia coli [Kato 2004]; into the NdeI/HindIII site of pET26b(+) and introduced into Escherichia coli BL21-CodonPlus(DE3)-RIL cells [Yoshida 2007a]; into vector pET26b(+) and introduced into Escherichia coli BL21-CodonPlus(DE3)-RIL cells [Yoshida 2007a]; functional recombinant expression of His-tagged chimeric mutant BT3 in Escherichia coli strain BL21(DE3) [Wang 2015]
Purification in Thermus thermophilus: partial [Saiki 1977]; recombinant enzyme, expressed in E. coli [Kobashi 1999]; by nickel-affinity chromatography and gel filtration, to more than 95% homogeneity [Yoshida 2007a]; nickel-affinity chromatography, gel-filtration FPLC column, more than 95% homogeneity of the purified subunit is verified by SDS-PAGE [Yoshida 2007a]
Names used in Thermus thermophilus: AK [Kato 2004, Yoshida 2007a]; aspartate kinase [Kato 2004, Yoshida 2007a]; BT [Kato 2004]; BTT [Kato 2004]; AKbeta [Yoshida 2009]; Thr-sensitive aspartate kinase [Yoshida 2009]; aspartokinase (UniProt) [Wang 2015]

Protein in Saccharomyces cerevisiae: yeast [Black 1962, Truffa-Bachi 1973, Arevalo-Rodriguez 1999]; studied in [Bareich 2003, Marina 2004, Lo 2009]; HOM3 (P10869) (feedback-resistent aspartate kinase; contains HOM3-R7 allel, insensitive to threonine; HOM3 (P10869): wildtype strain 8723c, parental strain of SG211) [Velasco 2005]
Natural substrates and products in Saccharomyces cerevisiae: ATP + L-aspartate <=> ADP + 4-phospho-L-aspartate [Black 1962, Truffa-Bachi 1973]; ATP + L-aspartate <=> ADP + 4-phospho-L-aspartate (first step in the branched pathway leading to synthesis of threonine and methionine from aspartate) [Arevalo-Rodriguez 1999]; ATP + L-aspartate -> ADP + phospho-L-aspartate [Bareich 2003, Marina 2004, Velasco 2005]; ATP + L-aspartate -> ADP + 4-phospho-L-aspartate [Lo 2009]
Substrates and products in Saccharomyces cerevisiae: D-aspartate, L-glutamate and beta-alanine are inactive as substitutes for L-aspartate in the forward reaction, in the reverse reaction ADP cannot be replaced by AMP, UDP, GDP or IDP [Black 1962]; ATP + L-aspartate <=> ADP + 4-phospho-L-aspartate [Arevalo-Rodriguez 1999]
Metals and ions in Saccharomyces cerevisiae: Fe2+ (can partially replace Mg2+, but to a smaller extent than Mn2+) [Black 1962]; Mg2+ (essential for enzyme activity, can be partially replaced by Mn2+ and to a smaller extent by Fe2+) [Black 1962]; Mn2+ (can partially replace Mg2+) [Black 1962]; Fe2+ [Truffa-Bachi 1973]; Mg2+ [Truffa-Bachi 1973]; Mn2+ [Truffa-Bachi 1973]
Inhibitors (-) in Saccharomyces cerevisiae: L-threonine [Truffa-Bachi 1973, Arevalo-Rodriguez 1999, Bareich 2003]; L-threonine (allosteric inhibition, causes a decrease in the apparent molecular mass of the enzyme, no inhibition is detected in the threonine insensitive mutant up to 50 mM threonine) [Marina 2004]; L-threonine (75% inhibition at 10 mM, 22°C culture temperature, 22°C assay temperature, 71% inhibition at 10 mM, 37°C culture temperature, 22°C assay temperature, 87% inhibition at 10 mM, 22°C culture temperature, 37°C assay temperature, 86% inhibition at 10 mM, 37°C culture temperature, 37°C assay temperature, 93% inhibition of glutathione-S-transferase fusion protein at 10 mM, 22°C assay temperature, 73% inhibition of glutathione-S-transferase fusion protein at 10 mM, 37°C assay temperature; reduced sensitivity to threonine inhibition, 0% inhibition at 10 mM, 22°C culture temperature, 22°C assay temperature, 15% inhibition at 10 mM, 37°C culture temperature, 22°C assay temperature, 4% inhibition at 10 mM, 22°C culture temperature, 37°C assay temperature, 14% inhibition at 10 mM, 37°C culture temperature, 37°C assay temperature; resistance to feedback inhibition, 16% inhibition at 10 mM, 22°C culture temperature, 22°C assay temperature, 15% inhibition at 10 mM, 37°C culture temperature, 22°C assay temperature, 9% inhibition at 10 mM, 22°C culture temperature, 37°C assay temperature, 6% inhibition at 10 mM, 37°C culture temperature, 37°C assay temperature, 31% inhibition of GST-fusion protein at 10 mM, 22°C assay temperature, 16% inhibition of glutathione-S-transferase fusion protein at 10 mM, 37°C assay temperature) [Velasco 2005]
Ki in Saccharomyces cerevisiae: 1.9 mM for L-threonine (wild type, with aspartate as substrate) [Bareich 2003]; 3.4 mM for L-threonine (wild type, with ATP as substrate) [Bareich 2003]; 14 mM for L-threonine (mutant E279A, with aspartate as substrate) [Bareich 2003]; 28 mM for L-threonine (mutant E279A, with ATP as substrate) [Bareich 2003]; 1.4 mM for L-threonine (glutathione-S-transferase fusion protein, in the presence of 10 mM aspartate and 10 mM ATP) [Marina 2004]; 1.4 mM for L-threonine (wildtype, in the presence of 10 mM aspartate and 10 mM ATP, binds threonine in a hyperbolic manner) [Marina 2004]
KM in Saccharomyces cerevisiae: 5.4 mM for ATP (mutant hom3-S45) [Arevalo-Rodriguez 1999]; 10.4 mM for ATP (mutant hom3-S49) [Arevalo-Rodriguez 1999]; 11.3 mM for L-aspartate (mutant hom3-S45) [Arevalo-Rodriguez 1999]; 12.4 mM for L-aspartate (mutant hom3-S49) [Arevalo-Rodriguez 1999]; 0.26 mM for ATP (mutant K18R) [Bareich 2003]; 0.61 mM for ATP (mutant K18Q) [Bareich 2003]; 0.7 mM for ATP (mutant E254A) [Bareich 2003]; 0.74 mM for ATP (wild type) [Bareich 2003]; 0.89 mM for ATP (mutant K18A) [Bareich 2003]; 1.05 mM for ATP (mutant S23A) [Bareich 2003]; 1.15 mM for ATP (mutant E279A) [Bareich 2003]; 1.26 mM for ATP (mutant H497A) [Bareich 2003]; 1.45 mM for ATP (mutant H292Q) [Bareich 2003]; 1.63 mM for L-aspartate (mutant K18R) [Bareich 2003]; 2.33 mM for L-aspartate (mutant E279A) [Bareich 2003]; 2.35 mM for ATP (mutant T295V) [Bareich 2003]; 2.4 mM for ATP (mutant R419A) [Bareich 2003]; 3.1 mM for ATP (mutant T22A) [Bareich 2003]; 3.19 mM for L-aspartate (mutant T295V) [Bareich 2003]; 3.21 mM for L-aspartate (mutant K18A) [Bareich 2003]; 3.25 mM for L-aspartate (mutant R419A) [Bareich 2003]; 3.36 mM for ATP (mutant H292A) [Bareich 2003]; 4.25 mM for L-aspartate (mutant K18Q) [Bareich 2003]; 4.59 mM for L-aspartate (wild type) [Bareich 2003]; 6.81 mM for L-aspartate (mutant H292A) [Bareich 2003]; 6.99 mM for L-aspartate (mutant S23A) [Bareich 2003]; 7.08 mM for L-aspartate (mutant T22A) [Bareich 2003]; 8.66 mM for L-aspartate (mutant H497A) [Bareich 2003]; 9.77 mM for L-aspartate (mutant E254A) [Bareich 2003]; 11.9 mM for L-aspartate (mutant H292Q) [Bareich 2003]; 0.8 mM for ATP (wild type, in the presence of 10 mM aspartate) [Marina 2004]; 1.1 mM for L-aspartate (threonine insensitive mutant, in the presence of 10 mM ATP) [Marina 2004]; 1.1 mM for L-aspartate (wildtype, in the presence of 10 mM ATP) [Marina 2004]; 1.2 mM for ATP (glutathione-S-transferase fusion protein, in the presence of 10 mM aspartate) [Marina 2004]; 1.2 mM for L-aspartate (glutathione-S-transferase fusion protein, in the presence of 10 mM ATP) [Marina 2004]; 1.2 mM for ATP (threonine insensitive mutant, in the presence of 10 mM aspartate) [Marina 2004]
kcat in Saccharomyces cerevisiae: 0.3 s-1 for L-aspartate (mutant K18R) [Bareich 2003]; 0.31 s-1 for ATP (mutant K18R) [Bareich 2003]; 0.41 s-1 for ATP (mutant H292A) [Bareich 2003]; 0.41 s-1 for L-aspartate (mutant K18A) [Bareich 2003]; 0.53 s-1 for ATP (mutant K18A) [Bareich 2003]; 0.54 s-1 for L-aspartate (mutant K18Q) [Bareich 2003]; 0.6 s-1 for ATP (mutant K18Q) [Bareich 2003]; 0.98 s-1 for L-aspartate (mutant E279A) [Bareich 2003]; 1.13 s-1 for ATP (mutant E279A) [Bareich 2003]; 2.49 s-1 for L-aspartate (mutant H292A) [Bareich 2003]; 4.43 s-1 for ATP (mutant E254A) [Bareich 2003]; 4.65 s-1 for L-aspartate (mutant R419A) [Bareich 2003]; 5.14 s-1 for L-aspartate (mutant E254A) [Bareich 2003]; 5.55 s-1 for ATP (mutant R419A) [Bareich 2003]; 6.92 s-1 for L-aspartate (mutant H497A) [Bareich 2003]; 7.33 s-1 for ATP (mutant H497A) [Bareich 2003]; 8.3 s-1 for ATP (mutant H292Q) [Bareich 2003]; 10.3 s-1 for L-aspartate (mutant H292Q) [Bareich 2003]; 17.9 s-1 for L-aspartate (mutant S23A) [Bareich 2003]; 18 s-1 for L-aspartate (mutant T295V) [Bareich 2003]; 19.1 s-1 for ATP (mutant S23A) [Bareich 2003]; 23.3 s-1 for ATP (mutant T295V) [Bareich 2003]; 45 s-1 for L-aspartate (mutant T22A) [Bareich 2003]; 46.6 s-1 for L-aspartate (wild type) [Bareich 2003]; 49.3 s-1 for ATP (wild type) [Bareich 2003]; 56.9 s-1 for ATP (mutant T22A) [Bareich 2003]; 227 s-1 for L-aspartate [Marina 2004]
Specific activity in Saccharomyces cerevisiae: 8.2 µmol/min/mg [Black 1962]; 39.05 µmol/min/mg (activity after the final purification step) [Marina 2004]; 0.08 µmol/min/mg (at 37°C culture temperature and 22°C assay temperature) [Velasco 2005]; 0.09 µmol/min/mg (at 22°C culture temperature and 22°C assay temperature) [Velasco 2005]; 0.11 µmol/min/mg (in the presence of 20 mM threonine) [Velasco 2005]; 0.16 µmol/min/mg (at 37°C culture temperature and 22°C assay temperature) [Velasco 2005]; 0.2 µmol/min/mg (at 22°C culture temperature and 22°C assay temperature) [Velasco 2005]; 0.21 µmol/min/mg (at 37°C culture temperature and 37°C assay temperature) [Velasco 2005]; 0.26 µmol/min/mg (at 22°C culture temperature and 22°C assay temperature) [Velasco 2005]; 0.27 µmol/min/mg (at 22°C culture temperature and 37°C assay temperature) [Velasco 2005]; 0.36 µmol/min/mg (at 37°C culture temperature and 37°C assay temperature) [Velasco 2005]; 0.39 µmol/min/mg (at 22°C culture temperature and 37°C assay temperature) [Velasco 2005]; 0.4 µmol/min/mg (at 22°C culture temperature and 37°C assay temperature) [Velasco 2005]; 0.488 µmol/min/mg (in the presence of 20 mM threonine) [Velasco 2005]; 0.51 µmol/min/mg (at 37°C culture temperature and 22°C assay temperature) [Velasco 2005]; 0.698 µmol/min/mg [Velasco 2005]; 1.12 µmol/min/mg (at 37°C culture temperature and 37°C assay temperature) [Velasco 2005]; 1.373 µmol/min/mg [Velasco 2005]; 5.6 µmol/min/mg (glutathione-S-transferase fusion protein, 22°C assay temperature) [Velasco 2005]; 10.6 µmol/min/mg (glutathione-S-transferase fusion protein, 37°C assay temperature) [Velasco 2005]; 45.6 µmol/min/mg (GST-fusion protein, 37°C assay temperature) [Velasco 2005]; 52.2 µmol/min/mg (GST-fusion protein, 22°C assay temperature) [Velasco 2005]
Variants in Saccharomyces cerevisiae: A406T (site-directed mutagenesis, 30fold more strongly inhibited by threonine) [Arevalo-Rodriguez 1999]; G25D (site-directed mutagenesis, reduced affinity for its substrates aspartate and ATP) [Arevalo-Rodriguez 1999]; K26I (site-directed mutagenesis, reduced affinity for its substrates aspartate and ATP) [Arevalo-Rodriguez 1999]; E254A (9.1fold decrease in kcat for aspartate and 11fold decrease in kcat for ATP) [Bareich 2003]; E279A (kcat is decreased 47 times for aspartate and 44 times for ATP) [Bareich 2003]; H292A (4.5 times increase in Km for ATP and 120 times decrease in kcat for ATP) [Bareich 2003]; H292Q (no significant differences to wild type) [Bareich 2003]; H497A (kcat is decreased 6.7fold for both substrates) [Bareich 2003]; K18A (Km values for both substrates similar to wild type) [Bareich 2003]; K18Q (Km values for both substrates similar to wild type) [Bareich 2003]; K18R (Km values for aspartate similar to wildtype, Km value for ATP 2.9fold decreased) [Bareich 2003]; R419A (10fold decrease in kcat for aspartate and 8.9fold decrease in kcat for ATP) [Bareich 2003]; S23A (differs significantly only in the kcat/Km ratio, which is decreased 4fold for aspartate and 3.7fold for ATP) [Bareich 2003]; T22A (Km for ATP increases 4.2fold) [Bareich 2003]; T295V (6.7 times decrease in the kcat/Km ratio for ATP) [Bareich 2003]; D34E (wild type background) [Velasco 2005]; E282D (feedback-resistant) [Velasco 2005]; S399F (feedback-resistant) [Velasco 2005]
Subunits in Saccharomyces cerevisiae: hexamer (6 * 58000, gel filtration, native gel electrophoresis) [Marina 2004]; pentamer (glutathione-S-transferase fusion protein, in the presence of threonine, gel filtration) [Marina 2004]
Molecular weight in Saccharomyces cerevisiae: 58000 Da (wild type, gel filtration) [Marina 2004]; 58100 Da (wild type, calculated from protein sequence) [Marina 2004]; 58700 Da (wild type, SDS-PAGE) [Marina 2004]; 280000 Da (glutathione-S-transferase fusion protein, in the presence of threonine, gel filtration) [Marina 2004]; 297000 Da (glutathione-S-transferase fusion protein, in the presence of threonine, blue native gel electrophoresis) [Marina 2004]; 298000 Da (wild type, in the presence of threonine, gel filtration) [Marina 2004]; 344000 Da (glutathione-S-transferase fusion protein, gel filtration) [Marina 2004]; 344000 Da (threonine insensitive mutant, with and without threonine in the buffer, blue native gel electrophoresis) [Marina 2004]; 345000 Da (threonine insensitive mutant, with and without threonine in the buffer, gel filtration) [Marina 2004]; 345000 Da (wild type, blue native gel electrophoresis, gel filtration) [Marina 2004]; 346000 Da (wild type, gel filtration) [Marina 2004]; 346000 Da (glutathione-S-transferase fusion protein, blue native gel electrophoresis) [Marina 2004]
pH optimum in Saccharomyces cerevisiae: 5-9 (no optimum point of activity in this range) [Black 1962]
Thermal stability in Saccharomyces cerevisiae: 50 °C (very heat-labile, being largely destroyed when kept for 10 min) [Black 1962]
Cloning in Saccharomyces cerevisiae: single aspartate kinase encoded by the HOM3 gene, Escherichia coli DH5alpha as host [Arevalo-Rodriguez 1999]; the gene is cloned into the NheI and BamHI restriction enzyme sites of the expression vector pET28 to create pET28+AKSc, expression in Escherichia coli [Bareich 2003]; expression in Escherichia coli and as fusion protein with GST (glutathione-S-transferase) in Saccharomyces cerevisiae [Marina 2004]
Purification in Saccharomyces cerevisiae: partial [Arevalo-Rodriguez 1999, Velasco 2005]; recombinant enzyme from E. coli [Bareich 2003]
Names used in Saccharomyces cerevisiae: AK [Bareich 2003, Marina 2004, Velasco 2005]; aspartate kinase [Bareich 2003, Marina 2004, Velasco 2005]; AK-R7 [Velasco 2005]; AK-ts31d [Velasco 2005]; HOM3 product [Velasco 2005]; HOM3-R7 product [Velasco 2005]; HOM3-ts31d product [Velasco 2005]; Ask [Lo 2009]; aspartokinase [Lo 2009]

Protein in Arabidopsis thaliana: var. Bensheim, mutant RL4 [Heremans 1997]; AKHSDH2 (O81852) [Paris 2002]; studied in [Paris 2003, Curien 2005, Ufaz 2011]; Saccharomyces cerevisiae M20-20D cells are transformed with A. thaliana cDNA, protein expressed and purified from Saccharomyces cerevisiae, all data refer to the recombinant yeast protein [Rognes 2003]; AK2 (O23653), AK1 (Q9LYU8), AK3 (Q9S702) (AK2 (O23653): ligated into pET 23d(+) vector and Escherichia coli strain DH10B for cloning, expression in Escherichia coli BL21 (DE3) pLysS codon+; AK1 (Q9LYU8): ligated into pET 23d(+) vector and Escherichia coli strain DH10B for cloning, expression in Escherichia coli BL21 (DE3) pLysS codon+; AK3 (Q9S702): ligated into pET 23d(+) vector and Escherichia coli strain DH10B for cloning, expression in Escherichia coli BL21 (DE3) pLysS codon+) [Curien 2007]; AK2 (O23653), AKHSDH2 (O81852), AK1 (Q9LYU8), AK3 (Q9S702), AKHSDH1 (Q9SA18) (AK2 (O23653): gene ak2; AKHSDH2 (O81852): gene ak-hsdh2; AK1 (Q9LYU8): gene ak1; AK3 (Q9S702): gene ak3; AKHSDH1 (Q9SA18): gene ak-hsdh1) [Clark 2015]
Natural substrates and products in Arabidopsis thaliana: ATP + L-aspartate <=> ADP + 4-phospho-L-aspartate (first and third step of the synthesis of methionine, catalyzed by a bifunctional enzyme) [Paris 2002]; ATP + L-aspartate -> ADP + phospho-L-aspartate [Rognes 2003, Curien 2005]; ATP + L-aspartate -> ADP + 4-phospho-L-aspartate [Curien 2005, Curien 2007, Clark 2015]
Substrates and products in Arabidopsis thaliana: ATP + L-aspartate <=> ADP + 4-phospho-L-aspartate [Paris 2002]
Cofactors in Arabidopsis thaliana: ATP [Clark 2015]
Metals and ions in Arabidopsis thaliana: Mg2+ (required) [Clark 2015]
Activators (+) in Arabidopsis thaliana: L-alanine (13fold activation at 2.5 mM) [Curien 2005]; L-alanine (3fold activation at 2.5 mM) [Curien 2005]; L-cysteine (13fold activation at 2.5 mM) [Curien 2005]; L-cysteine (3fold activation at 2.5 mM) [Curien 2005]; L-isoleucine (13fold activation at 2.5 mM) [Curien 2005]; L-isoleucine (3fold activation at 2.5 mM) [Curien 2005]; L-leucine (4fold activation at 2.5 mM) [Curien 2005]; L-serine (13fold activation at 2.5 mM) [Curien 2005]; L-serine (3fold activation at 2.5 mM) [Curien 2005]; L-valine (13fold activation at 2.5 mM) [Curien 2005]; L-valine (3fold activation at 2.5 mM) [Curien 2005]
Inhibitors (-) in Arabidopsis thaliana: L-lysine (wild-type) [Heremans 1997]; mutant RL4 is lysine-resistant [Heremans 1997]; L-threonine [Paris 2002, Paris 2003]; L-alanine (no significant effect on AK activity at 5 and 20 mM) [Rognes 2003]; L-isoleucine (no significant effect on AK activity at 5 and 20 mM) [Rognes 2003]; L-lysine (no significant effect on AK activity at 5 and 20 mM) [Rognes 2003]; L-threonine (inhibition at 0.5-1.0 mM in complemented S2207A cells is variable, it does not exceed 67%) [Rognes 2003]; L-leucine (allosteric effector) [Curien 2005]; L-threonine (in the presence of 1 mM aspartate and 2 mM ATP) [Curien 2005]; L-lysine (AK1 is inhibited in a synergistic manner by lysine and S-adenosyl-L-methionine, in the absence of S-adenosyl-L-methionine AK1 displays low apparent affinity for lysine compared to AK2 and AK3; AK1 is inhibited in a synergistic manner by lysine and SAM; AK2 is inhibited by lysine, SAM by itself has no effect on the enzyme activity; AK3 is inhibited only by lysine, SAM by itself has no effect on the enzyme activity) [Curien 2007]; no additional inhibition is observed upon addition of Thr or Leu in the presence of 100 microM Lys and 20 microM SAM; no additional inhibition is observed upon addition of Thr or Leu in the presence of 5 microM Lys for AK2; no additional inhibition is observed upon addition of Thr or Leu in the presence of 5 microM Lys for AK3; the other amino acids tested (Met, Gln, Asn, Glu, Arg) have no effect on the enzyme activities at 2.5 mM either in the presence or the absence of the inhibitor Lys or Lys plus SAM [Curien 2007]; S-adenosyl-L-methionine (AK1 is inhibited in a synergistic manner by lysine and S-adenosyl-L-methionine, in the presence of S-adenosyl-L-methionine, the apparent affinity of AK1 for lysine increases considerably for lysine inhibition similar to those of AK2 and AK3) [Curien 2007]
Ki in Arabidopsis thaliana: 0.049 mM for L-threonine (in the presence of 1 mM aspartate and 2 mM ATP) [Curien 2005]; 0.091 mM for L-threonine (in the presence of 1 mM aspartate and 2 mM ATP) [Curien 2005]; 1.1 mM for L-leucine [Curien 2005]
KM in Arabidopsis thaliana: 5.5 mM for ATP (pH 8.0, 30°C) [Paris 2002]; 11.6 mM for L-aspartate (pH 8.0, 30°C) [Paris 2002]; 12.9 mM for ATP (pH 8.0, 30°C, 0.5 M effector threonine) [Paris 2002]; 26.4 mM for L-aspartate (pH 8.0, 30°C, 0.5 M effector threonine) [Paris 2002]; 5.5 mM for ATP [Paris 2003]; 11.6 mM for L-aspartate [Paris 2003]; 0.42 mM for ATP (50 mM aspartate, presence of alanine) [Curien 2005]; 0.48 mM for ATP (50 mM aspartate, presence of alanine) [Curien 2005]; 1.5 mM for L-aspartate (20 mM ATP, presence of alanine) [Curien 2005]; 2.2 mM for ATP (50 mM aspartate, absence of alanine) [Curien 2005]; 2.3 mM for L-aspartate (20 mM ATP, presence of alanine) [Curien 2005]; 2.6 mM for L-aspartate (20 mM ATP, absence of alanine) [Curien 2005]; 6.15 mM for L-aspartate (20 mM ATP, absence of alanine) [Curien 2005]; 6.5 mM for ATP (50 mM aspartate, absence of alanine) [Curien 2005]; 0.56 mM for ATP [Curien 2007]; 0.56 mM for ATP (AK3, 30°C, 50 mM HEPES, pH 8.0, 150 mM KCl, 20 mM MgCl2 with a coupled assay using aspartate semialdehyde dehydrogenase from Arabidopsis thaliana) [Curien 2007]; 0.98 mM for ATP (AK2, 30°C, 50 mM HEPES, pH 8.0, 150 mM KCl, 20 mM MgCl2 with a coupled assay using aspartate semialdehyde dehydrogenase from Arabidopsis thaliana) [Curien 2007]; 1.095 mM for L-aspartate [Curien 2007]; 1.095 mM for aspartate (AK3, 30°C, 50 mM HEPES, pH 8.0, 150 mM KCl, 20 mM MgCl2 with a coupled assay using aspartate semialdehyde dehydrogenase from Arabidopsis thaliana) [Curien 2007]; 1.7 mM for ATP [Curien 2007]; 1.7 mM for ATP (30°C, 50 mM HEPES, pH 8.0, 150 mM KCl, 20 mM MgCl2 with a coupled assay using aspartate semialdehyde dehydrogenase from Arabidopsis thaliana) [Curien 2007]; 1.94 mM for aspartate (AK2, 30°C, 50 mM HEPES, pH 8.0, 150 mM KCl, 20 mM MgCl2 with a coupled assay using aspartate semialdehyde dehydrogenase from Arabidopsis thaliana) [Curien 2007]; 2.037 mM for L-aspartate [Curien 2007]; 2.037 mM for aspartate (30°C, 50 mM HEPES, pH 8.0, 150 mM KCl, 20 mM MgCl2 with a coupled assay using aspartate semialdehyde dehydrogenase from Arabidopsis thaliana) [Curien 2007]
kcat in Arabidopsis thaliana: 8.4 s-1 for ATP [Curien 2007]; 8.4 s-1 for ATP (monofunctional AK3) [Curien 2007]; 14.5 s-1 for ATP [Curien 2007]; 14.5 s-1 for ATP (monofunctional AK2) [Curien 2007]; 23.4 s-1 for ATP [Curien 2007]; 23.4 s-1 for ATP (monofunctional AK1) [Curien 2007]
Specific activity in Arabidopsis thaliana: 0.0064 µmol/min/mg (wild-type) [Heremans 1997]; 0.0068 µmol/min/mg (mutant RL4) [Heremans 1997]; 5.4 µmol/min/mg (forward reaction) [Paris 2002]; 18.87 µmol/min/mg (reverse reaction) [Paris 2002]; 0.0013 µmol/min/mg (mutant S2207A) [Rognes 2003]; 0.0107 µmol/min/mg (complemented mutant A2207A/pM1-1) [Rognes 2003]; 0.0268 µmol/min/mg (wild type X-2180-1A) [Rognes 2003]
Function in Arabidopsis thaliana: malfunction (four-week-old loss-of-function Arabidopsis thaliana mutants in the AK-HSDH2 gene have increased amounts of Asp and Asp-derived amino acids, especially Thr, in leaves, phenotype, overview. The contents of Asp, Lys, and Met in ak1-1, ak2-1, ak3-1, ak-hsdh1-1, ak-hsdh2-1, and ak-hsdh2-2 are significantly higher than those in the wild-type. Increases of Asp, Lys, and Met in ak-hsdh2 are also observed in mutants ak1-1, ak2-1, ak3-1, and ak-hsdh1-1. However, the Thr increase in ak-hsdh2 is observed in ak-hsdh1-1 but not in ak1-1, ak2-1, or ak3-1. Mutant plant phenotypes, overview) [Clark 2015]; malfunction (the contents of Asp, Lys, and Met in ak1-1, ak2-1, ak3-1, ak-hsdh1-1, ak-hsdh2-1, and ak-hsdh2-2 are significantly higher than those in the wild-type. Increases of Asp, Lys, and Met in ak-hsdh2 are also observed in mutants ak1-1, ak2-1, ak3-1, and ak-hsdh1-1. However, the Thr increase in ak-hsdh2 is observed in ak-hsdh1-1 but not in ak1-1, ak2-1, or ak3-1. Mutant plant phenotypes, overview) [Clark 2015]; malfunction (the contents of Asp, Lys, and Met in ak1-1, ak2-1, ak3-1, ak-hsdh1-1, ak-hsdh2-1, and ak-hsdh2-2 are significantly higher than those in the wild-type. Increases of Asp, Lys, and Met in ak-hsdh2 are also observed in mutants ak1-1, ak2-1, ak3-1, and ak-hsdh1-1. The Thr increase in ak-hsdh2 is observed in ak-hsdh1-1 but not in ak1-1, ak2-1, or ak3-1. Mutant plant phenotypes, overview) [Clark 2015]; physiological function (biosynthesis of aspartate-derived amino acids lysine, methionine, threonine, and isoleucine involves monofunctional Asp kinases and dual-functional Asp kinase-homoserine dehydrogenases (AK-HSDHs). Isozymes AK2 and AK-HSDH1 are the major contributors to overall AK and HSDH activities, respectively) [Clark 2015]
Expression in Arabidopsis thaliana: down-regulated (transcription of aspartate kinase genes is down-regulated under energy-depleted conditions formed by darkness and low sugar levels.The sugar-sensitive enhancer sequence of the AK/HSD1 promoter interacts with DPBF4 (Atb-ZIP12/EEL1) and ABI5 (AtbZIP39/DPBF1) in yeast one-hybrid system and in planta) [Ufaz 2011]
Localisation in Arabidopsis thaliana: plastid [Paris 2002]; chloroplast [Rognes 2003, Curien 2005, Curien 2007, Clark 2015]
Source tissue in Arabidopsis thaliana: leaf [Rognes 2003, Curien 2005, Clark 2015]; meristem [Rognes 2003]; stamen [Rognes 2003]
Variants in Arabidopsis thaliana: I441A (site-directed mutagenesis) [Paris 2003]; I552A (site-directed mutagenesis) [Paris 2003]; Q443A (site-directed mutagenesis) [Paris 2003]; Q524A (site-directed mutagenesis) [Paris 2003]; S2207A (phenotype Thr- Met- Ura-) [Rognes 2003]; S2207A/pM1-1 (mutant S2207A complemented with plasmid pM1-1, phenotype Thr+ Met+ Ura+) [Rognes 2003]; generation of ak-hsdh1 mutants, and double mutants from ak-hsdh1 and ak genes. Near-unanimous increases of Asp, Lys, and Ile in the single mutants that are not observed in the double mutants at the same age. A Thr increase is observed in mutant ak-hsdh1-1, it also has an increased Met content, overview. The contents of Asp, Lys, and Met in ak1-1, ak2-1, ak3-1, ak-hsdh1-1, ak-hsdh2-1, and ak-hsdh2-2 are significantly higher than those in the wild-type. Increases of Asp, Lys, and Met in ak-hsdh2 are also observed in mutants ak1-1, ak2-1, ak3-1, and ak-hsdh1-1. The Thr increase in ak-hsdh2 is observed in ak-hsdh1-1 but not in ak1-1, ak2-1, or ak3-1. Transcript levels of AK and AK-HSDH genes in leaves of 4-week-old engineered plants, mutant plant phenotypes, overview [Clark 2015]; generation of ak-hsdh2 mutants, and double mutants from ak-hsdh2 and ak genes. Near-unanimous increases of Asp, Lys, and Ile in the single mutants that are not observed in the double mutants at the same age, only ak-hsdh2-1/ak2-1 has an increased Asp content. The Thr increase observed in mutants ak-hsdh1-1, ak-hsdh2-1, and ak-hsdh2-2 single mutants is absent in ak-hsdh2-1/ak1-1 and ak-hsdh2-1/ak2-1 double mutants. The ak-hsdh2-1/ak3-1 double mutant still has a high amount of Thr (280% higher than the wild type), and all three double mutants have increased Met contents, overview. In the ak-hsdh2-1/ak1-1 double mutant, both AK1 and AK-HSDH2 transcripts are completely abolished, and there is a 64% decrease in total AK-HSDH transcripts. Simultaneous loss of AK-HSDH2 and monofunctional AK1 or AK2 has an additive effect on the reduction of overall AK activity. The contents of Asp, Lys, and Met in ak1-1, ak2-1, ak3-1, ak-hsdh1-1, ak-hsdh2-1, and ak-hsdh2-2 are significantly higher than those in the wild-type. Increases of Asp, Lys, and Met in ak-hsdh2 are also observed in mutants ak1-1, ak2-1, ak3-1, and ak-hsdh1-1. However, the Thr increase in ak-hsdh2 is observed in ak-hsdh1-1 but not in ak1-1, ak2-1, or ak3-1. Transcript levels of AK and AK-HSDH genes in leaves of 4-week-old engineered plants, mutant plant phenotypes, overview [Clark 2015]

References:
[Black 1962] Black, S. Conversion of aspartic acid to homoserine (1962), Methods Enzymol., 5, 820-827.
[Truffa-Bachi 1973] Truffa-Bachi, P. Microbial aspartokinases (1973), The Enzymes, 3rd Ed. (Boyer, P. D. , ed. ), 8, 509-553.
[Saiki 1977] Saiki, T.; Yamazumi, K.; Arima, K. Aspartokinase of an extreme thermophile Thermus flavus partial purification and some properties (1977), Agric. Biol. Chem., 41, 1651-1655.
[Heremans 1997] Heremans, B.; Jacobs, M. A mutant of Arabidopsis thaliana (L.) Heynh. with modified control of aspartate kinase by threonine (1997), Biochem. Genet., 35, 139-153.
[Arevalo-Rodriguez 1999] Arevalo-Rodriguez, M.; Calderon, I.L.; Holmberg, S. Mutations that cause threonine sensitivity identify catalytic and regulatory regions of the aspartate kinase of Saccharomyces cerevisiae (1999), Yeast, 15, 1331-1345.
[Kobashi 1999] Kobashi, N.; Nishiyama, M.; Tanokura, M. Kinetic and mutation analyses of aspartate kinase from Thermus flavus (1999), J. Biosci. Bioeng., 87, 739-745.
[Paris 2002] Paris, S.; Wessel, P.M.; Dumas, R. Overproduction, purification, and characterization of recombinant bifunctional threonine-sensitive aspartate kinase-homoserine dehydrogenase from Arabidopsis thaliana (2002), Protein Expr. Purif., 24, 105-110.
[Paris 2003] Paris, S.; Viemon, C.; Curien, G.; Dumas, R. Mechanism of control of Arabidopsis thaliana aspartate kinase-homoserine dehydrogenase by threonine (2003), J. Biol. Chem., 278, 5361-5366.
[Rognes 2003] Rognes, S.E.; Dewaele, E.; Aas, S.F.; Jacobs, M.; Frankard, V. Transcriptional and biochemical regulation of a novel Arabidopsis thaliana bifunctional aspartate kinase-homoserine dehydrogenase gene isolated by functional complementation of a yeast hom6 mutant (2003), Plant Mol. Biol., 51, 281-294.
[Bareich 2003] Bareich, D.C.; Wright, G.D. Functionally important amino acids in Saccharomyces cerevisiae aspartate kinase (2003), Biochem. Biophys. Res. Commun., 311, 597-603.
[Kato 2004] Kato, C.; Kurihara, T.; Kobashi, N.; Yamane, H.; Nishiyama, M. Conversion of feedback regulation in aspartate kinase by domain exchange (2004), Biochem. Biophys. Res. Commun., 316, 802-808.
[Marina 2004] Marina, P.; Martinez-Costa, O.H.; Calderon, I.L.; Aragon, J.J. Characterization of the aspartate kinase from Saccharomyces cerevisiae and of its interaction with threonine (2004), Biochem. Biophys. Res. Commun., 321, 584-591.
[Curien 2005] Curien, G.; Ravanel, S.; Robert, M.; Dumas, R. Identification of six novel allosteric effectors of Arabidopsis thaliana aspartate kinase-homoserine dehydrogenase isoforms. Physiological context sets the specificity (2005), J. Biol. Chem., 280, 41178-41183.
[Velasco 2005] Velasco, I.; Arevalo-Rodriguez, M.; Marina, P.; Calderon, I.L. A new mutation in the yeast aspartate kinase induces threonine accumulation in a temperature-regulated way (2005), Yeast, 22, 99-110.
[Yoshida 2007a] Yoshida, A.; Tomita, T.; Kuzuyama, T.; Nishiyama, M. Purification, crystallization and preliminary X-ray analysis of the regulatory subunit of aspartate kinase from Thermus thermophilus (2007), Acta Crystallogr. Sect. F, 63, 96-98.
[Curien 2007] Curien, G.; Laurencin, M.; Robert-Genthon, M.; Dumas, R. Allosteric monofunctional aspartate kinases from Arabidopsis (2007), FEBS J., 274, 164-176.
[Yoshida 2009] Yoshida, A.; Tomita, T.; Kono, H.; Fushinobu, S.; Kuzuyama, T.; Nishiyama, M. Crystal structures of the regulatory subunit of Thr-sensitive aspartate kinase from Thermus thermophilus (2009), FEBS J., 276, 3124-3136.
[Lo 2009] Lo, C.C.; Bonner, C.A.; Xie, G.; DSouza, M.; Jensen, R.A. Cohesion group approach for evolutionary analysis of aspartokinase, an enzyme that feeds a branched network of many biochemical pathways (2009), Microbiol. Mol. Biol. Rev., 73, 594-651.
[Ufaz 2011] Ufaz, S.; Shukla, V.; Soloveichik, Y.; Golan, Y.; Breuer, F.; Koncz, Z.; Galili, G.; Koncz, C.; Zilberstein, A. Transcriptional control of aspartate kinase expression during darkness and sugar depletion in Arabidopsis: involvement of bZIP transcription factors (2011), Planta, 233, 1025-1040.
[Wang 2015] Wang, J.; Gao, D.; Yu, X.; Li, W.; Qi, Q. Evolution of a chimeric aspartate kinase for L-lysine production using a synthetic RNA device (2015), Appl. Microbiol. Biotechnol., 99, 8527-8536.
[Clark 2015] Clark, T.J.; Lu, Y. Analysis of loss-of-function mutants in aspartate kinase and homoserine dehydrogenase genes points to complexity in the regulation of aspartate-derived amino acid contents (2015), Plant Physiol., 168, 1512-1526.